pectin degradation III

Organisms with evidence: Vitis vinifera, Glycine max, Arabidopsis thaliana, Daucus carota
Source: PlantCyc 17.0

Reaction steps:
1. a methyl-esterified homogalacturonan => methanol + D-galactopyranuronate + 4-deoxy-L-threo-hex-4-enopyranuronate (RXN-19783)
   no enzyme is linked to this step in the database

Identifier: PWY-1081
Pathway class: Glycan Pathways; Pectin Degradation
Expected taxonomic range: Embryophyta
References: PMID 18513987, 11554482, 11943159, 9625687, 1392611, 3948878

Summary:
Homogalacturonan (HGA) is a linear chain of 1,4-linked a-D-galacturonic acid residues in which some of the carboxyl groups are methyl esterified. HGA accounts for up to 60% of the pectin found in primary cell walls of all plants. The pectin network is systematically disassembled during many stages of plant development, especially those that require cell separation including fruit ripening, organ abscission, pod and anther dehiscence, and pollen grain maturation. Two major steps are involved in the homogalacturonan disassembling process that requires a methylesterase and a polygalacturonase. The methylesterase prepares deesterified domains of homogalacturonan that can become suitable for the action of polygalacturonase and other pectinolytic enzymes. The deesterified domains of homogalacturonan can also be cross-linked with calcium, resulting in gel formation which contributes to intercellular adhesion.
